Stub1-Gucy1a1 complex
Organism: Rattus norvegicus
Source: CORUM 5.0

Subunits:
- Gucy1a1
- Stub1